FOL2 (SGD:S000003499)
Organism: Saccharomyces cerevisiae S288C
Type: Gene Ontology causal activity model

Annotated activities:
- FOL2 has GTP cyclohydrolase I activity [PMID 8573145]
- FOL2 acts in folic acid-containing compound biosynthetic process [PMID 8573145]
- FOL2 has zinc ion binding [PMID 30358795]
Other statements:
- FOL2 (located in cytoplasm) [PMID 11914276]
- FOL2 (located in nucleus) [PMID 31323700]